Organism: Homo sapiens

Regulation collected from pathway and interaction resources:
Binding partners, no direction known: ADAMTSL4 [HuRI, IntAct; PMID 25416956, 32296183]; CATSPER1 [HuRI, IntAct; PMID 25416956, 32296183]; CHRNG [HINT, HuRI, IntAct; PMID 25910212, 25416956, 29892012, 32296183]; CNNM3 [HuRI, IntAct; PMID 25416956, 32296183]; CRCT1 [HuRI, IntAct; PMID 25416956, 32296183]; CREB5 [HuRI, IntAct; PMID 25416956, 32296183]; DHX57 [HuRI, IntAct; PMID 25416956, 32296183]; DMRT3 [HuRI, IntAct; PMID 25416956, 32296183]; FARS2 [HuRI, IntAct; PMID 25416956, 32296183]; GLRX3 [HuRI, IntAct; PMID 25416956, 32296183]; HOXA1 [HuRI, IntAct; PMID 25416956, 32296183]; HPCAL1 [HuRI, IntAct; PMID 25416956, 32296183]; KRTAP10-7 [HuRI, IntAct; PMID 25416956, 32296183]; KRTAP10-8 [HuRI, IntAct; PMID 25416956, 32296183]; KRTAP12-1 [HuRI, IntAct; PMID 25416956, 32296183]; KRTAP4-11 [HuRI, IntAct; PMID 25416956, 32296183]; KRTAP4-12 [HuRI, IntAct; PMID 25416956, 32296183]; KRTAP5-9 [HuRI, IntAct; PMID 25416956, 32296183]; KRTAP9-2 [HuRI, IntAct; PMID 25416956, 32296183]; LCE1B [HuRI, IntAct; PMID 25416956, 29892012, 32296183]; LCE2A [HuRI, IntAct; PMID 25416956, 32296183]; LCE2D [HuRI, IntAct; PMID 25416956, 32296183]; LCE3C [HuRI, IntAct; PMID 25416956, 32296183]; LCE3E [HuRI, IntAct; PMID 25416956, 32296183]; LCE4A [HuRI, IntAct; PMID 25416956, 32296183]; LCE5A [HuRI, IntAct; PMID 32296183]; MEOX2 [HuRI, IntAct; PMID 25416956]; MOBP [HINT, IntAct; PMID 26871637, 25416956]; NPDC1 [HuRI, IntAct; PMID 25416956, 32296183]; NUFIP2 [HuRI, IntAct; PMID 25416956, 32296183]
Binding partners, no direction known: OTX1 [HuRI, IntAct; PMID 25416956, 32296183]; PRKAB2 [HuRI, IntAct; PMID 25416956, 32296183]; PRPF31 [HINT, IntAct; PMID 25910212, 25416956]; SMCP [HuRI, IntAct; PMID 25416956, 32296183]; SPRY1 [HuRI, IntAct; PMID 25416956, 32296183]; ZBTB9 [HuRI, IntAct; PMID 25416956, 32296183]; ZNF124 [HuRI, IntAct; PMID 25416956, 32296183]; ZNF440 [HuRI, IntAct; PMID 25416956, 32296183]; ZNF587 [HuRI, IntAct; PMID 25416956, 32296183]

Intercellular roles and location: intracellular

Target: KRTAP10-9
Identifier: P60411
Protein name: Keratin-associated protein 10-9